MNXR99247: reaction in the MetaNetX namespace

Reaction: 7 NADH + 8 acetyl-CoA + 6 FADH2 + diphosphate + 19 H(+) + AMP = (9Z)-hexadecenoate + 6 FAD + ATP + 8 CoA + 7 NAD(+) + 7 H2O
Mass and charge balanced.
Compounds:
- NADH (MNXM10; chebi:57945), C21H27N7O14P2, charge -2, SMILES NC(=O)C1=CN([C@@H]2O[C@H](COP(=O)([O-])OP(=O)([O-])OC[C@H]3O[C@@H](N4C=NC5=C4N=CN=C5N)[C@H](O)[C@@H]3O)[C@@H](O)[C@H]2O)C=CC1
- acetyl-CoA (MNXM1104266; chebi:57288), C23H34N7O17P3S, charge -4, SMILES CC(=O)SCCNC(=O)CCNC(=O)[C@H](O)C(C)(C)COP(=O)([O-])OP(=O)([O-])OC[C@H]1O[C@@H](N2C=NC3=C2N=CN=C3N)[C@H](O)[C@@H]1OP(=O)([O-])[O-]
- FADH2 (MNXM1105762; chebi:58307), C27H33N9O15P2, charge -2, SMILES CC1=CC2=C(C=C1C)N(C[C@H](O)[C@H](O)[C@H](O)COP(=O)([O-])OP(=O)([O-])OC[C@H]1O[C@@H](N3C=NC4=C3N=CN=C4N)[C@H](O)[C@@H]1O)C1=C(N2)C(=O)NC(=O)N1
- diphosphate (MNXM11; chebi:33019), HO7P2, charge -3, SMILES [H]OP(=O)([O-])OP(=O)([O-])[O-]
- H(+) (MNXM1; mnx:PROTON), H, charge 1, SMILES [H+]
- AMP (MNXM728294; chebi:456215), C10H12N5O7P, charge -2, SMILES NC1=NC=NC2=C1N=CN2[C@@H]1O[C@H](COP(=O)([O-])[O-])[C@@H](O)[C@H]1O
- (9Z)-hexadecenoate (MNXM1107900; chebi:32372), C16H29O2, charge -1, SMILES CCCCCC/C=C\CCCCCCCC(=O)[O-]
- FAD (MNXM1364149; chebi:57692), C27H33N9O15P2, charge 0, SMILES CC1=CC2=C(C=C1C)N(C[C@H](O)[C@H](O)[C@H](O)COP(=O)(O)OP(=O)(O)OC[C@H]1O[C@@H](N3C=NC4=C3N=CN=C4N)[C@H](O)[C@@H]1O)C1=NC(=O)NC(=O)C1=N2
- ATP (MNXM3; chebi:30616), C10H12N5O13P3, charge -4, SMILES NC1=NC=NC2=C1N=CN2[C@@H]1O[C@H](COP(=O)([O-])OP(=O)([O-])OP(=O)([O-])[O-])[C@@H](O)[C@H]1O
- CoA (MNXM727276; chebi:57287), C21H32N7O16P3S, charge -4, SMILES CC(C)(COP(=O)([O-])OP(=O)([O-])OC[C@H]1O[C@@H](N2C=NC3=C2N=CN=C3N)[C@H](O)[C@@H]1OP(=O)([O-])[O-])[C@@H](O)C(=O)NCCC(=O)NCCS
- NAD(+) (MNXM8; chebi:57540), C21H26N7O14P2, charge -1, SMILES NC(=O)C1=CC=C[N+]([C@@H]2O[C@H](COP(=O)([O-])OP(=O)([O-])OC[C@H]3O[C@@H](N4C=NC5=C4N=CN=C5N)[C@H](O)[C@@H]3O)[C@@H](O)[C@H]2O)=C1
- H2O (WATER; mnx:WATER), H2O, charge 0, SMILES [H]O[H]

The same reaction in each source database:
- BiGG FAO11: 8 Acetyl-CoA + AMP C10H12N5O7P + 6 Flavin adenine dinucleotide reduced + 7 H+ + 7 Nicotinamide adenine dinucleotide - reduced + Diphosphate = ATP C10H12N5O13P3 + 8 Coenzyme A + 6 Flavin adenine dinucleotide oxidized + 7 H2O H2O + Hexadecenoate (n-C16:1) + 7 Nicotinamide adenine dinucleotide
- VMH FAO11: 7 Water + 7 Nicotinamide adenine dinucleotide + ATP + 6 Flavin adenine dinucleotide oxidized + 8 Coenzyme A + Hexadecenoate (n-C16:1) => 7 h + 7 Nicotinamide adenine dinucleotide - reduced + 6 Flavin adenine dinucleotide reduced + 8 Acetyl-CoA + Diphosphate + AMP
